Lum: innate immunity interactions
Curated in InnateDB. Organism: Mus musculus.

Cxcl1 interacts with Lum (physical association). coimmunoprecipitation, cornea, PMID 17911102